# CHEBI:166824+CHEBI:53000+HLA-DMB+HLA-DQA1
Organism: Homo sapiens
Identifier: complex of CHEBI:166824_CHEBI:53000_P01909_P28068

Regulation collected from pathway and interaction resources:
- LAG3 (Lymphocyte activation gene 3 protein) inhibits CHEBI:166824+CHEBI:53000+HLA-DMB+HLA-DQA1 [SIGNOR; PMID 35413245]